Pathway figure: LRRFIP1/GCF2 binds to exogenous and endogenous nucleic acids and activates type 1 interferon and pro-inflammatory cytokine responses
Paper: Multidisciplinary Roles of LRRFIP1/GCF2 in Human Biological Systems and Diseases. Masato Takimoto. Cells. 2019 Feb;8(2):108. PMC6406849, Figure 3
Automatic matches of the figure's words to Homo sapiens gene names (unchecked): LRRFIP1, MYD88, CTNNB1, IRF3

Caption: LRRFIP1/GCF2 binds to exogenous and endogenous nucleic acids and activates type 1 interferon and pro-inflammatory cytokine responses. Single and double stranded-nucleic acids, derived from infections with bacteria and virus and from necrotic and apoptotic dead cells, are bound to LRRFIP1/GCF2 to activate IFN-βgene transcription through β-catenin and IRF3. β-catenin is phosphorylated at Ser552 by the infections, potentially by protein kinase A or Akt [,]. The nucleic acids are also bound by TLRs, which activate NF-κB to produce pro-inflammatory cytokines. LRRFIP1/GCF2 competes with FliiH to interact with MyD88 so as to stimulate the TLR/NF-κB pathway. In non-virulent infection, β-catenin binds directly to and inhibits NF-κB, negatively regulating inflammation []. Although LRRFIP1/GCF2 represses the variant promotor of EAAT2(GLT-1) gene, LRRFIP1/GCF2 increases the level of EAAT2(GLT-1) protein in cerebral cells, which could prevent the excitotoxicity of a stroked brain. These two pathways are crucial responses to microbial infections and cell death, such as by brain ischemia. Abbreviations used; LRRFIP1/GCF2: Leucine Rich Repeat of Flightless-1 Interacting Protein 1/GC-binding factor 2, TLR: Toll like receptor, Fli-1: Flightless-1, FliiH: Flightless-1 homologue, MyD88: Myeloid differentiation factor 88, CBP: Creb-binding protein, IRF3: Interferon regulatory factor 3, EAAT2(GLT-1): Excitatory amino acid transporter 2 (Glutamate transporter 1).
